Organism: Homo sapiens
Source: Surfaceome, subclasses

Members (3):
- SLC28A1, SLC28A2, SLC28A3

Category: Other;SLC;SLC28